miR-222 in exercise-induced cardiac growth
Homo sapiens pathway, WikiPathways WP3938
This pathway was inferred from Mus musculus pathway "miR-222 in Exercise-Induced Cardiac Growth", WP2928 revision 87837, with a 80.0% conversion rate.
Classified as: cardiac muscle cell; microRNA pathway; regulatory pathway

miR-222 is necessary for exercise-induced cardiac growth and protects against pathological cardiac remodeling.

Proteins on this pathway have targeted assays available via the CPTAC Assay Portal.

How the pathway is wired:
- Exercise -> MIR222
- MIR222 -| HMBOX1
- MIR222 -| CDKN1B
- MIR222 -| (HIPK2, HIPK1)
- HMBOX1 -| Growth, Proliferation and Cardiac Repair (dashed line)
- CDKN1B -| Growth, Proliferation and Cardiac Repair (dashed line)
- (HIPK2, HIPK1) -| Growth, Proliferation and Cardiac Repair (dashed line)

Members (5): CDKN1B, HMBOX1, HIPK2, MIR222, HIPK1

Diagram labels: Cardiomyocyte
References:
- Liu X et al. (2015) miR-222 Is Necessary for Exercise-Induced Cardiac Growth and Protects against Pathological Cardiac Remodeling. Cell Metab. PMID 25863248